Lipoprotein biosynthesis (signal peptide cleavage) in Natranaerobius thermophilus (strain ATCC BAA-1301 / DSM 18059 / JW/NM-WN-LF)

Class: Protein modification

Member: Lipoprotein signal peptidase, gene lspA (Nther_1323), UniProt B2A2J1, EC 3.4.23.36
  Release of signal peptides from bacterial membrane prolipoproteins. Hydrolyzes -Xaa-Yaa-Zaa-|-(S,diacylglyceryl)Cys-, in which Xaa is hydrophobic (preferably Leu), and Yaa (Ala or Ser) and Zaa (Gly or Ala) have small, neutral side chains.
  Location: Cell membrane; Multi-pass membrane protein
  Evidence for the pathway: by sequence model
